Reaction: 3-methylcatechol + NADH + CO2 + H(+) = 1,6-Dihydroxy-5-methylcyclohexa-2,4-dienecarboxylate + NAD(+)
Mass and charge balanced.
Compounds:
- 3-methylcatechol (MNXM1064; chebi:18404), C7H8O2, charge 0, SMILES CC1=CC=CC(O)=C1O
- NADH (MNXM10; chebi:57945), C21H27N7O14P2, charge -2, SMILES NC(=O)C1=CN([C@@H]2O[C@H](COP(=O)([O-])OP(=O)([O-])OC[C@H]3O[C@@H](N4C=NC5=C4N=CN=C5N)[C@H](O)[C@@H]3O)[C@@H](O)[C@H]2O)C=CC1
- CO2 (MNXM13; chebi:16526), CO2, charge 0, SMILES O=C=O
- H(+) (MNXM1; mnx:PROTON), H, charge 1, SMILES [H+]
- 1,6-Dihydroxy-5-methylcyclohexa-2,4-dienecarboxylate (MNXM741421; keggC:C06720), C8H10O4, charge 0, SMILES CC1=CC=C[C@](O)(C(=O)O)[C@H]1O
- NAD(+) (MNXM8; chebi:57540), C21H26N7O14P2, charge -1, SMILES NC(=O)C1=CC=C[N+]([C@@H]2O[C@H](COP(=O)([O-])OP(=O)([O-])OC[C@H]3O[C@@H](N4C=NC5=C4N=CN=C5N)[C@H](O)[C@@H]3O)[C@@H](O)[C@H]2O)=C1

The same reaction in each source database:
- KEGG: 1,6-Dihydroxy-5-methylcyclohexa-2,4-dienecarboxylate + NAD+ <=> 2,3-Dihydroxytoluene + CO2 + NADH + H+
- ModelSEED: NAD + 1,2-Dihydroxy-3-methylcyclohexa-3,5-dienecarboxylate = NADH + CO2 + 3-Methylcatechol

Names: 1,6-dihydroxy-5-methylcyclohexa-2,4-dienecarboxylate:NAD+ oxidoreductase (decarboxylating); 1,2-dihydrodihydroxybenzoate dehydrogenase; 1,6-dihydroxy-5-methylcyclohexa-2,4-dienecarboxylate:NAD+; R05309; oxidoreductase (decarboxylating)
EC numbers: 1.3.1.-
Source identifiers: KEGG R05309, ModelSEED rxn03620
MetaNetX MNXR153333
